Pathway figure: Biochemical pathways and molecular mechanisms of high glucose toxicity in Caco-2 cells and potential PON2 involvement in intracellular ROS formation and apoptosis
Paper: Effect of High Glucose-Induced Oxidative Stress on Paraoxonase 2 Expression and Activity in Caco-2 Cells. Camilla Morresi, et al. Cells. 2019 Dec;8(12):1616. PMC6953021, F8

Caption: Biochemical pathways and molecular mechanisms of high glucose toxicity in Caco-2 cells and potential PON2 involvement in intracellular ROS formation and apoptosis. High glucose concentration can promote ROS accumulation through different metabolic pathways: glucose autoxidation, increased flux of glucose through the polyol pathway, AGEs formation, and decrease of cell antioxidant defenses. The decrease of PON2 expression and activity induced by glyco-oxidative stress may contribute to the intracellular ROS formation, cytochrome c release, and caspase activation and consequent activation of the mitochondrial pathway of apoptosis.
